Galanin during Bacterial Infection in Larval Zebrafish
The Role of Galanin during Bacterial Infection in Larval Zebrafish. Natalia Nowik, et al. Cells. 2021 Aug;10(8):2011. PMC8391356, F5

Pathway analysis. Comparison of regulated genes between gal+/+ and gal−/− larvae after M. marinum infection in KEGG Pathways: (A) Cytokine-cytokine receptor interaction and (B) JAK-STAT signaling pathway. Blue stars indicate genes regulated in gal+/+, while green in gal−/−.

Text mining of the figure suggests these Danio rerio genes: cxcl13, il4, il6, il13ra1, prl, csf3r, il6st, il12rb2, osmr, il10ra, il20ra, mtor, fas, cd40lg, gfap
Text mining of the figure suggests these Homo sapiens genes: CCR9, XCR1, IL4, IL21R, IL6, IL13RA1, PRL, CSF3R, IL6ST, IL11, IL12RB2, OSMR, IL10RA, IL20RA, IL17RA, CSF1R, MTOR, TNF, FAS, NGFR, CD40LG, MCL1, GFAP, TGFBR1, TGFBR2
Text mining of the figure suggests these Mus musculus genes: Ccr9, Cxcl13, Xcr1, Il4, Il21r, Il6, Il13ra1, Prl, Csf3r, Il6st, Il11, Il12rb2, Osmr, Il10ra, Il20ra, Il17ra, Csf1r, ras, Mtor, Tnf, Fas, Ngfr, Cd40lg, Mcl1, Myc, Gfap, Tgfbr1, Tgfbr2
